Ttr: innate immunity interactions
Curated in InnateDB. Organism: Mus musculus.

Foxa1 physically associates with Ttr promoter (physical association; Ttr DNA). chromatin immunoprecipitation assay, hepatoma cell line, PMID 14521963
Hsf1 physically associates with Ttr promoter (physical association; Ttr DNA). chromatin immunoprecipitation assay, neuron, hippocampus, PMID 24849358